A human signalling or metabolic network element (an asterisk marks a variant)

Definition
Progesterone -- CYP21A2 >> CYP11B1 >> CYP11B2 -> Aldosterone

Steps
1. Progesterone is converted or moved to Aldosterone by CYP21A2, then CYP11B1, then CYP11B2.

Metabolites
  Progesterone (C00410)
  Aldosterone (C01780)

Genes
  CYP21A2; cytochrome P450 family 21 subfamily A member 2 (GeneID 1589)
  CYP11B1; cytochrome P450 family 11 subfamily B member 1 (GeneID 1584)
  CYP11B2; cytochrome P450 family 11 subfamily B member 2 (GeneID 1585)

Name of this network: Steroid hormone biosynthesis, progesterone to aldosterone
KEGG network element N00339, Homo sapiens
Type: Reference

Network maps
  Steroid hormone biosynthesis (nt06019)

Pathways
  Steroid hormone biosynthesis (hsa00140)
